MNXR144743: rbs_132

Reaction: ATP (MNXM3) + (2R)-3-phosphoglycerate (MNXM727604) = ADP (MNXM40333) + 1,3-biphosphoglycerate (MNXM733153)
Not balanced or not checked.

The same reaction in each source database:
- ModelSEED rxn11052 (rbs_132): ADP + 1,3-biphosphoglycerate = ATP + 3-Phosphoglycerate
